Pathway: molybdopterin biosynthesis
Organism: Gloeobacter violaceus (strain ATCC 29082 / PCC 7421)

Class: Cofactor biosynthesis

Member: GTP 3',8-cyclase, gene moaA (gll3024), UniProt Q7NCF5, EC 4.1.99.22
  GTP + AH2 + S-adenosyl-L-methionine = (8S)-3',8-cyclo-7,8-dihydroguanosine 5'-triphosphate + 5'-deoxyadenosine + L-methionine + A + H(+) [RHEA:49576]
  Cofactors: [4Fe-4S] cluster
  Function: Catalyzes the cyclization of GTP to (8S)-3',8-cyclo-7,8-dihydroguanosine 5'-triphosphate.
  Evidence for the pathway: by sequence model
